Toxins, Biological
Homo sapiens, Comparative Toxicogenomics Database, MeSH D014118

Effects on cell and tissue processes:
- Toxins, Biological results in increased apoptotic process, in MCF-7 Cells (PMID 28477960)
- Toxins, Biological results in increased cell death, in KB Cells (PMID 28477960)
- Toxins, Biological results in increased cell death, in HeLa Cells (PMID 28477960)
- Toxins, Biological results in increased cell death, in Lung, Cell Line, Tumor (PMID 28477960)
- Toxins, Biological results in decreased cell population proliferation, in MCF-7 Cells (PMID 28477960)
- Toxins, Biological results in increased negative regulation of mitotic cell cycle, in MCF-7 Cells (PMID 28477960)
